Organism: Alternaria alternata
EC: 5.3.4.1
Specific function: Participates in the folding of proteins containing disulfide bonds, may be involved in glycosylation, prolyl hydroxylation and triglyceride transfer.
Domains: Thioredoxin (PF00085)

## Associated metabolites
Prolyl

## Gene Ontology
Cellular component: endoplasmic reticulum lumen
Molecular function: protein disulfide isomerase activity

## References
PMID 9095236

Protein: Protein disulfide-isomerase (UniProt Q00002, HMDBP14072); also called PDI